Inner membrane protein YhaH (yhaH, b3103, UniProt P64590)

Organism: Escherichia coli K-12 MG1655
General function: plasma membrane

Gene Ontology
Function: integral component of membrane; plasma membrane